Pathway figure: HSI2/VAL1 Silences AGL15 to Regulate the Developmental Transition from Seed Maturation to Vegetative Growth in Arabidopsis
Paper: HSI2/VAL1 Silences AGL15 to Regulate the Developmental Transition from Seed Maturation to Vegetative Growth in Arabidopsis. Naichong Chen, et al. Plant Cell. 2018 Mar;30(3):600-619. PMC5894832, Figure 11
Possible Homo sapiens genes, matched automatically to the figure's text: ADGRL2, BHLHE22, CDK8, ADGRL1, SCN8A

Caption: Proposed Model for the Repression of Seed Maturation Gene Expression in Arabidopsis Seedlings.According to this model, HSI2 dimers () may directly target the AGL15 promoter by binding to RY elements and histone methylation marks through its B3 and PHD domains, respectively. HSI2 recruits PRC2 by interaction with MSI1 to repress AGL15 expression through deposition of H3K27me3 marks. Additional interactions with MED13 and HDA6, reported by , are also shown. Since AGL15 positively regulates the expression of the LAFL genes that encode the seed maturation transcription factors LEC1, ABI3, FUS3, and LEC2, silencing of AGL15 by HSI2 leads to reduced expression of these regulatory genes. In hsi2null plants, on the other hand, AGL15 expression remains high and LAFL gene expression is activated, leading to ectopic expression of the seed maturation genetic pathway. Solid lines indicate directly upregulated targets of AGL15 (). While our results indicate that silencing of AGL15 is a major component of LAFL gene repression in seedlings, another potential target(s) of HSI2 could also play a role in this regulatory mechanism.
